EC 5.3.1.4: L-arabinose isomerase (BRENDA) (part 7 of 7)
Reaction: L-arabinose = L-ribulose

Protein in Weizmannia coagulans NL01: A0A191W0D9 [Mei 2016]
Substrates and products in Weizmannia coagulans NL01: D-galactose -> D-tagatose [Mei 2016]; L-arabinose -> L-ribulose [Mei 2016]

Protein in Pseudoalteromonas haloplanktis ATCC 14393: ksdD (Q3IG38) [Xu 2016b]
Substrates and products in Pseudoalteromonas haloplanktis ATCC 14393: L-arabinose -> L-ribulose [Xu 2016b]; no substrate: D-galactose [Xu 2016b]

Protein in [Clostridium] hylemonae DSM 15053: araA (C0C0X3) [Nguyen 2018]
Substrates and products in [Clostridium] hylemonae DSM 15053: D-galactose -> D-tagatose [Nguyen 2018]; L-arabinose -> L-ribulose [Nguyen 2018]

Protein in Geobacillus thermodenitrificans CBD-A1: studied in [Baek 2004]
Natural substrates and products in Geobacillus thermodenitrificans CBD-A1: D-galactose -> D-tagatose [Baek 2004]

Protein in Loigolactobacillus bifermentans: studied in [Givry 2008]
Application in Loigolactobacillus bifermentans: synthesis (production of the intracellular enzymes L-arabinose isomerase and D-xylose isomerase in Lactobacillus bifermentans. After 9 h cultivation in optimized medium, Arabinose isomerase and xylose isomerase activities are 9.4 and 7.24 U/ml, respectively. For optimal growth, the strain requires Tween 80 at 1 g/l and a source of inorganic nitrogen, e.g., ammonium citrate. The bacterium has no requirement for sodium acetate for either growth or production of isomerases. The production rate of enzymes is increased when metal ions are added, primarily manganese) [Givry 2008]

Protein in Acinetobacter sp. DL-28: L-RI (Q93UQ5) [Helanto 2009]
Substrates and products in Acinetobacter sp. DL-28: L-arabinose <=> L-ribulose [Helanto 2009]

Protein in Escherichia coli K-12 AB707: gene araA [Sakakibara 2009]
Natural substrates and products in Escherichia coli K-12 AB707: L-arabinose -> L-ribulose [Sakakibara 2009]

Protein in Alicyclobacillus sp. TP7: studied in [Lee 2012]
Natural substrates and products in Alicyclobacillus sp. TP7: L-arabinose -> L-ribulose [Lee 2012]

References:
[Baek 2004] Baek, D.H.; Lee, Y.; Sin, H.S.; Oh, D.K. A new thermophile strain of Geobacillus thermodenitrificans having L-arabinose isomerase activity for tagatose production (2004), J. Microbiol. Biotechnol., 14, 312-316.
[Givry 2008] Givry, S.; Duchiron, F. Optimization of culture medium and growth conditions for production of L-arabinose isomerase and D-xylose isomerase by Lactobacillus bifermentans (2008), Microbiology, 77, 281-287.
[Helanto 2009] Helanto, M.; Kiviharju, K.; Granstroem, T.; Leisola, M.; Nyyssoelae, A. Biotechnological production of L-ribose from L-arabinose (2009), Appl. Microbiol. Biotechnol., 83, 77-83.
[Sakakibara 2009] Sakakibara, Y.; Saha, B.C.; Taylor, P. Microbial production of xylitol from L-arabinose by metabolically engineered Escherichia coli (2009), J. Biosci. Bioeng., 107, 506-511.
[Lee 2012] Lee, S.J.; Lee, S.J.; Lee, Y.J.; Kim, S.B.; Kim, S.K.; Lee, D.W. Homologous alkalophilic and acidophilic L-arabinose isomerases reveal region-specific contributions to the pH dependence of activity and stability (2012), Appl. Environ. Microbiol., 78, 8813-8816.
[Mei 2016] Mei, W.; Wang, L.; Zang, Y.; Zheng, Z.; Ouyang, J. Characterization of an L-arabinose isomerase from Bacillus coagulans NL01 and its application for D-tagatose production (2016), BMC Biotechnol., 16, 55 .
[Xu 2016b] Xu, W.; Fan, C.; Zhang, T.; Jiang, B.; Mu, W. Cloning, expression, and characterization of a novel L-arabinose isomerase from the psychrotolerant bacterium Pseudoalteromonas haloplanktis (2016), Mol. Biotechnol., 58, 695-706 .
[Nguyen 2018] Nguyen, T.; Hong, M.; Chang, P.; Lee, B.; Yoo, S. Biochemical properties of L-arabinose isomerase from Clostridium hylemonae to produce D-tagatose as a functional sweetener (2018), PLoS ONE, 13, e0196099 .